L-tryptophan degradation via pyruvate pathway in Escherichia coli (strain K12 / MC4100 / BW2952)

Class: Amino-acid degradation

Sub-pathway: indole and pyruvate from L-tryptophan
Step 1 of 1: Tryptophanase, gene tnaA (BWG_3399), UniProt C4ZYY6, EC 4.1.99.1
  L-tryptophan + H2O = indole + pyruvate + NH4(+) [RHEA:19553]
  Cofactors: pyridoxal 5'-phosphate
  Evidence for the pathway: by sequence model
